Organism: Homo sapiens

Receptors in cell-cell communication lists:
- GFRA4 (GDNF family receptor alpha-4): listed by Baccin 2019 (via LIANA), CellTalkDB, Cellinker (via LIANA), ConnectomeDB2025, EMBRACE (via LIANA), HPMR (via LIANA), LRdb, NicheNet v1, NicheNet v2, OmniPath ligrecextra, Qiao 2014, Ramilowski 2015, connectomeDB2020, iTALK; secreted ligand; literature supported; stimulation; PMID 11116144, 9740802, 11544105
- RET (Proto-oncogene tyrosine-protein kinase receptor Ret): listed by Baccin 2019 (via LIANA), CellTalkDB, Cellinker (via LIANA), ConnectomeDB2025, EMBRACE (via LIANA), HPMR (via LIANA), LRdb, NicheNet v1, NicheNet v2, OmniPath ligrecextra, Qiao 2014, Ramilowski 2015, connectomeDB2020, iTALK; secreted ligand; literature supported; stimulation; PMID 11116144
- GFRA1 (GDNF family receptor alpha-1): listed by Baccin 2019 (via LIANA), CellTalkDB, Cellinker (via LIANA), ConnectomeDB2025, EMBRACE (via LIANA), LIANA consensus, LRdb, NicheNet v1, NicheNet v2, OmniPath ligrecextra, Ramilowski 2015, connectomeDB2020, iTALK; secreted ligand; literature supported; predicted; PMID 20350599
- SDC3 (Syndecan-3): listed by CellTalkDB, EMBRACE (via LIANA), LIANA consensus, LRdb, NicheNet v2, OmniPath ligrecextra, Ramilowski 2015, iTALK; putative; PMID 32196115
- GFRA2 (GDNF family receptor alpha-2): listed by CellTalkDB, LIANA consensus, LRdb, NicheNet v1, NicheNet v2, OmniPath ligrecextra; predicted; PMID 32196115
- GFRA3 (GDNF family receptor alpha-3): listed by CellTalkDB, LIANA consensus, LRdb, NicheNet v1, NicheNet v2, OmniPath ligrecextra; predicted; PMID 32196115
- GFRA4+RET: listed by CellChatDB (via LIANA), CellChatDB v2, CellPhoneDB (via LIANA), LIANA consensus, OmniPath ligrecextra; GDNF signalling; secreted signaling; PMID 11544108, 9491986
- RET+GFRA4: listed by CellPhoneDB v5, ICELLNET v2; Signaling by RET receptors; ligand-receptor; Growth factor: GDNF family; PMID 9491986
- NCAM1 (Neural cell adhesion molecule 1): listed by NicheNet v1; predicted
- PIK3CB (Phosphatidylinositol 4,5-bisphosphate 3-kinase catalytic subunit beta isoform): listed by NicheNet v1; predicted

Ligand: PSPN
Protein name: Persephin